# mmu-miR-3971

Organism: Mus musculus
Source: miRTarBase
Content: experimentally tested microRNA to target interactions; genes are those of the organism named

Weak evidence from HITS-CLIP, PMID 21258322 (28):
Abt1 Apcdd1 Bcl2l2 Ccdc82 Clns1a Cmtm7 Dlx1 Dstyk Egr2 Erg Erh F9 Golga2 Golga7b Grb2 Hacl2 Hoxd9 Kcnt1 Mllt11 Mmab Mvb12b Nat8f3 Nova2 Polr3b Ptprj
Rbfox2 Rsbn1l Tbx5

Weak evidence from HITS-CLIP, PMID 23142080 (4):
- Arhgap12 (Rho GTPase activating protein 12)
- Drc5 (dynein regulatory complex subunit 5)
- Ptchd1 (patched domain containing 1)
- Zfp772 (zinc finger protein 772)
